alpha-Zeacarotene (cpd09845) in ModelSEED biochemistry

formula C40H58, charge 0, mass 538.0; SMILES CC(C)=CCC/C(C)=C/CC/C(C)=C/C=C/C(C)=C/C=C/C=C(C)/C=C/C=C(C)/C=C/[C@H]1C(C)=CCCC1(C)C; InChIKey IGABZIVJSNQMPZ-DWQNOKSTSA-N

KEGG C14146; MetaCyc CPD-7422

Formed in:
- Neurosporene => alpha-Zeacarotene (rxn04769, EC 5.5.1.-, 5.5.1.18)
Consumed in:
- alpha-Zeacarotene <=> 2 H+ + delta-Carotene (rxn04770)